Relations of Homo sapiens UCK1 in KEGG, through Pathway Commons
Pathway Commons derived these pairs by rule from the database's reactions. Any PMIDs belong to those reactions, and may not test the pair.

UCK1 catalyses a step that precedes the step catalysed by EXTL3; GBGT1; GCNT3; GCNT4; NUDT16; PLOD3.